Biosynthetic pathway of triterpene saponins in P
Molecular Cloning and Characterization of PnbHLH1 Transcription Factor in Panax notoginseng. Xiang Zhang, et al. Molecules. 2017 Aug;22(8):1268. PMC6152055, F1

Biosynthetic pathway of triterpene saponins in P. notoginseng. AATC: acetoacetyl-CoA acyltransferase; HMGS: 3-Hydroxy-3-methylglutaryl-CoA synthase; HMGR: 3-hydroxy-3-methylglutaryl-CoA reductase; IDI: isopentenyl diphosphate isomerase; GPS: geranylgeranyl pyrophosphate synthase; FPS: farnesyl diphosphate synthase; SS: squalene synthase; SE: squalene epoxidase; DS: dammarenediol-II synthase; P450: cytochrome P450; UGP: UDP giycosyltransferase; CAS: cycloartenol synthase. The dotted lines indicate several enzyme reactions. The red boxes represent the key enzymes.
